Pathway figure: RPN12a-dependent regulation of senescence-associated cell death in leaves
Paper: The RPN12a proteasome subunit is essential for the multiple hormonal homeostasis controlling the progression of leaf senescence. Clément Boussardon, et al. Commun Biol. 2022;5:1043. PMC9525688, F7

Caption: a In IDLs, via the RPN12a structural component of the 19S RP, the 26S proteasome greatly impacts the cytokinins, ethylene, abscisic acid and auxin biosynthesis and signaling pathways. For instance, the tZ/cZ ratio decreases gradually leading to a reduction of the senescence-repressing tZ activity. IAA levels are also reduced possibly due to an increase of conjugated and oxidized IAA levels. The ET pathway is strongly enhanced by the proteasome activity, which leads to the induction of many catabolic processes via ORE1 and the SAGs, and primarily targeting the degradation of chloroplasts. The ABA degradation pathway (DPA) is lowered thus potentially increasing the ABA availability. JA concentration is particularly enhanced during the early stages of darkening perceived by the plant. The 20S CP can modulate the level of senescence-derived ROS, which are known to enhance the level of carbonylated proteins over time. In blue: negatively influenced; and in red: positively influenced, by the 26S proteasome during leaf senescence; b Temporal component for the regulation of hormone active forms by RPN12a.
